Ligand: lysergic acid
Type: natural product

Targets:
1. 5-HT1D receptor [HTR1D] (agonist, full agonist; pKi 8.8-9.0; human; PMID 8967979)
2. 5-HT5A receptor [Htr5a] (agonist, full agonist; pKi 5.7; mouse; PMID 8549774)